Relations of Homo sapiens POLR1G in PhosphoSitePlus, through Pathway Commons

POLR1G has its phosphorylation controlled by CDK1 [PMID 15302935, 16964243, 18234856, 18452278, 18669648, 19351860 and 32 more].